# prostaglandin F2alpha(1-)
Type: small molecule
Organism: Homo sapiens
Identifier: CHEBI:57404

Targets:
- prostaglandin F2alpha(1-) (small molecule) up-regulates the activity of PTGFR by chemical activation. PMID 31160049